A KEGG ortholog group

## Functional classification
* KEGG Orthology (KO) > Brite Hierarchies > Protein families: signaling and cellular processes > Secretion system
* Secretion system > Type VI secretion system > Imp/Vas secretion system related proteins

The ortholog described above: type VI secretion system protein VasI
KEGG ortholog K11909
Symbol: vasI

## Cross-references
* TC: 3.A.23.1

## References
* Filloux A et al. The bacterial type VI secretion machine: yet another player for protein transport across membranes. Microbiology 154:1570-83 (2008) doi:10.1099/mic.0.2008/016840-0
* Coulthurst SJ. The Type VI secretion system - a widespread and versatile cell targeting system. Res Microbiol 164:640-54 (2013) doi:10.1016/j.resmic.2013.03.017
